# RNF34 (ring finger protein 34)

Organism: Homo sapiens
Source: CollecTRI2
Regulator class: candidate transcription cofactor
Content: signed links from curated resources and from text mining of abstracts (ExTRI2); counts in brackets are statements of an increase or a decrease

Activated targets (4):
- BCL2 (BCL2 apoptosis regulator): ExTRI2 (5 up, 0 down); PMID 16407826, 16596200
- CDKN1A (cyclin dependent kinase inhibitor 1A): ExTRI2; PMID 12816952
- BCL2L1 (BCL2 like 1): ExTRI2 (5 up, 0 down); PMID 16407826, 16596200
- SOD2 (superoxide dismutase 2): ExTRI2; PMID 31704983

Repressed targets (7):
- CCNB1 (cyclin B1): ExTRI2; PMID 12816952
- CFTR (CF transmembrane conductance regulator): ExTRI2 (0 up, 3 down); PMID 35355508
- CYBA (cytochrome b-245 alpha chain): ExTRI2 (0 up, 2 down); PMID 34015492
- MYC (MYC proto-oncogene, bHLH transcription factor): ExTRI2 (0 up, 3 down); PMID 12816952, 20594350
- PPARGC1A (PPARG coactivator 1 alpha): ExTRI2; PMID 31704983
- PTK2 (protein tyrosine kinase 2): ExTRI2; PMID 17071197
- UCP2 (uncoupling protein 2): ExTRI2; PMID 31704983
